A KEGG ortholog group

Pathways
  Ras signaling pathway (map04014)
  Hippo signaling pathway (map04390)
  Hippo signaling pathway - multiple species (map04392)
  Pathways in cancer (map05200)
  MicroRNAs in cancer (map05206)
  Bladder cancer (map05219)
  Non-small cell lung cancer (map05223)

Diseases
  Non-small cell lung cancer (H00014)
  Bladder cancer (H00022)
  Nasopharyngeal cancer (H00054)

Name of this ortholog: Ras association domain-containing protein 1
KEGG ortholog K09850
Symbol: RASSF1

Genes in model organisms
  Homo sapiens (human): RASSF1
  Mus musculus (house mouse): Rassf1
  Rattus norvegicus (rat): Rassf1
  Danio rerio (zebrafish): rassf1

References
  Burbee DG et al. Epigenetic inactivation of RASSF1A in lung and breast cancers and malignant phenotype suppression. J Natl Cancer Inst 93:691-9 (2001) doi:10.1093/jnci/93.9.691
  Dammann R et al. Epigenetic inactivation of a RAS association domain family protein from the lung tumour suppressor locus 3p21.3. Nat Genet 25:315-9 (2000) doi:10.1038/77083
